heterodisulfide reductase subunit B1
KEGG ortholog K22481
Symbol: hdrB1
EC: 1.8.7.3

Reactions catalysed
  Coenzyme B + Coenzyme M + 2 Oxidized ferredoxin <=> Coenzyme M 7-mercaptoheptanoylthreonine-phosphate heterodisulfide + 2 Reduced ferredoxin + 2 H+ (R11931)

Pathways
  Methane metabolism (map00680)
  Metabolic pathways (map01100)
  Microbial metabolism in diverse environments (map01120)
  Carbon metabolism (map01200)

Modules
  Methanogenesis, methanol => methane (M00356)
  Methanogenesis, acetate => methane (M00357)
  Methanogenesis, methylamine/dimethylamine/trimethylamine => methane (M00563)
  Methanogenesis, CO2 => methane (M00567)

Functional classification
  Enzymes > 1. Oxidoreductases > 1.8  Acting on a sulfur group of donors > 1.8.7  With an iron-sulfur protein as acceptor > 1.8.7.3  ferredoxin:CoB-CoM heterodisulfide reductase

Cross-references
  COG: COG2048

References
  Buan NR and Metcalf WW. Methanogenesis by Methanosarcina acetivorans involves two structurally and functionally distinct classes of heterodisulfide reductase. Mol Microbiol 75:843-53 (2010) doi:10.1111/j.1365-2958.2009.06990.x
